Organism: Methanococcus maripaludis (strain C5 / ATCC BAA-1333)

Member: Iron-guanylylpyridinol cofactor biosynthesis protein HcgF, gene hcgF (MmarC5_0742), UniProt A4FXW8, EC 2.3.1.-
  guanylylpyridinol-AMP + L-cysteinyl-[protein] => S-guanylylpyridinol-L-cysteinyl-[protein] + AMP + H(+) [RHEA:85899]
  Evidence for the pathway: by sequence model

Pathway: Cofactor biosynthesis in Methanococcus maripaludis (strain C5 / ATCC BAA-1333).
